usb1 (ZFIN:ZDB-GENE-040801-197)
GO-CAM causal activity model. Organism: Danio rerio.

Annotated activities:
- usb1 acts causally upstream of or within neutrophil differentiation [PMID 25849198]
- usb1 acts causally upstream of or within hemopoiesis [PMID 26522474]
- usb1 acts causally upstream of or within regulation of RNA splicing [PMID 25849198]